Functional Roles of Non-coding RNAs in the Interaction Between Host and Influenza A Virus
Functional Roles of Non-coding RNAs in the Interaction Between Host and Influenza A Virus. Nelam Sajjad, et al. Front Microbiol. 2021;12:742984. PMC8569443, F1

Host lncRNAs regulate various steps of antiviral immune responses against IAV infection. Upon IAV invading host cells, the pattern recognition receptors (PRRs) signaling pathway is initiated to activate transcription factors, including NF-κB and IRF3/7. Then, the transcription factors bind to the corresponding active sites to induce the transcription of IFNs, which activates auto- or paracrine pathways to initiate ISGs to defend viral infection through JAK-STAT pathways. Many lncRNAs are involved in the cascades to regulate different steps of the signaling pathway to inhibit or promote IAV replication.

Candidate Homo sapiens genes, from OCR of the figure and alias matching: IRF3, MAVS, IRF7, JAK1, STAT1, IRF9, IFNR, TYK2, STAT2, NRAV, TSPOAP1-AS1
